Organism: Mus musculus

Receptors in cell-cell communication lists:
[this ligand]: listed by CellChatDB v2, ConnectomeDB2025; PCDH signalling; cell-cell contact; PMID 35253643, 32694982, 25171406

Ligand: Pcdhb2